MNXR194398: reaction in the MetaNetX namespace

Reaction: 3-hydroxypentacecilide A + H(+) + O2 + NADPH = chrodrimanin F + NADP(+) + H2O
Mass and charge balanced.
Compounds:
- 3-hydroxypentacecilide A (MNXM1119462; chebi:156411), C25H34O5, charge 0, SMILES C[C@@H]1CC2=C3C[C@H]4[C@@]5(C)CC[C@H](O)C(C)(C)[C@@H]5CC[C@]4(C)OC3=CC(O)=C2C(=O)O1
- H(+) (MNXM1; mnx:PROTON), H, charge 1, SMILES [H+]
- O2 (MNXM735438; chebi:15379), O2, charge 0, SMILES O=O
- NADPH (MNXM738702; chebi:57783), C21H26N7O17P3, charge -4, SMILES NC(=O)C1=CN([C@@H]2O[C@H](COP(=O)([O-])OP(=O)([O-])OC[C@H]3O[C@@H](N4C=NC5=C4N=CN=C5N)[C@H](OP(=O)([O-])[O-])[C@@H]3O)[C@@H](O)[C@H]2O)C=CC1
- chrodrimanin F (MNXM1119466; chebi:156415), C25H34O6, charge 0, SMILES C[C@@H]1CC2=C3C[C@H]4[C@@]5(C)CC[C@H](O)C(C)(C)[C@@H]5C[C@H](O)[C@]4(C)OC3=CC(O)=C2C(=O)O1
- NADP(+) (MNXM5; chebi:58349), C21H25N7O17P3, charge -3, SMILES NC(=O)C1=CC=C[N+]([C@@H]2O[C@H](COP(=O)([O-])OP(=O)([O-])OC[C@H]3O[C@@H](N4C=NC5=C4N=CN=C5N)[C@H](OP(=O)([O-])[O-])[C@@H]3O)[C@@H](O)[C@H]2O)=C1
- H2O (WATER; mnx:WATER), H2O, charge 0, SMILES [H]O[H]

The same reaction in each source database:
- Rhea 65268: 3-hydroxypentacecilide A + NADPH + O2 + H(+) = chrodrimanin F + NADP(+) + H2O
